MNXR111254: R07656

Reaction: Glycosyl-4,4'-diaponeurosporenoate (MNXM3282) = staphyloxanthin (MNXM5932)
Not balanced or not checked.
Compounds:
- Glycosyl-4,4'-diaponeurosporenoate (MNXM3282; chebi:80353), C36H50O7, charge 0, SMILES CC(C)=CCC/C(C)=C/C=C/C(C)=C/C=C/C=C(C)/C=C/C=C(C)/C=C/C=C(\C)C(=O)O[C@@H]1O[C@H](CO)[C@@H](O)[C@H](O)[C@H]1O
- staphyloxanthin (MNXM5932; chebi:71690), C51H78O8, charge 0, SMILES CCC(C)CCCCCCCCCCC(=O)OC[C@H]1O[C@@H](OC(=O)/C(C)=C/C=C/C(C)=C/C=C/C(C)=C/C=C/C=C(C)/C=C/C=C(\C)CCC=C(C)C)[C@H](O)[C@@H](O)[C@@H]1O
EC numbers: 2.3.1.-

The same reaction in each source database:
- KEGG R07656: Glucosyl-4,4'-diaponeurosporenoate <=> Staphyloxanthin
- ModelSEED rxn07471 (R07656): Glycosyl-4,4'-diaponeurosporenoate = Staphyloxanthin
